ModelSEED biochemistry: reactions without an EC number (Primary Database) (part 102 of 108)

21104 reactions.

NADPH + H+ + Quinones <=> NADP
  unnamed reaction, rxn59456; MetaCyc RXN0-7385; not balanced as written (MI:C:-6/H:-2/O:-2/R:-4)
UDP-glucose + beta-D-Glc-(1->6)-beta-D-Glc-(1->4)-6-O-acetyl-beta-D-Glc-(1->4)-beta-D-Glc-(1->3)-alpha-D-Gal-diphosphoundecaprenol <=> UDP + H+ + beta-D-Glc-(1->6)-beta-D-Glc-(1->6)-beta-D-Glc-(1->4)-6-O-acetyl-beta-D-Glc-(1->4)-beta-D-Glc-(1->3)-alpha-D-Gal-PP-Und
  unnamed reaction, rxn59457; dG'0 -3.0 +/- 0.6 kcal/mol (eQuilibrator); MetaCyc RXN-21327
2-amino-3-carboxy-1,4-naphthoquinone => 1-4-Dihydroxy-2-naphthoate
  unnamed reaction, rxn59458; MetaCyc RXN-23260; not balanced as written (MI:H:-1/N:1)
(2Z,4E)-4-hydroxy-6-methoxy-6-oxohexa-2,4-dienoate => Maleylacetate
  unnamed reaction, rxn59459; MetaCyc RXN-21349; not balanced as written (MI:C:-1/H:-3|CI:-1)
GDP-mannose + beta-D-GlcNAc-(1->4)-alpha-D-GlcNAc-PP-undecaprenol <=> GDP + H+ + alpha-D-Man-(1->3)-beta-D-GlcNAc-(1->4)-alpha-D-GlcNAc-PP-undecaprenol
  unnamed reaction, rxn59460; MetaCyc RXN-21930
(3-amino-4-hydroxyphenyl)arsonate <=> (3-amino-4-hydroxyphenyl)arsonous acid
  unnamed reaction, rxn59461; MetaCyc RXN-22374; not balanced as written (MI:H:1/O:-1|CI:1)
prepatellamide A containing thiazole residues <=> Patellamide A
  unnamed reaction, rxn59462; dG'0 0.0 +/- 0.0 kcal/mol (eQuilibrator); MetaCyc RXN-21190
3-Hydroxypropenoate => H2O + Propynoate
  unnamed reaction, rxn59463; MetaCyc ACETYLENECARBOXYLATE-HYDRATASE-RXN
3 NADPH + 3 H+ + nitarsone (III) => 2 H2O + 3 NADP + (4-aminophenyl)arsonous acid
  unnamed reaction, rxn59464; MetaCyc RXN-22381
(3R,5R)-clavaldehyde => N-acetylglycylclavaminate
  unnamed reaction, rxn59465; MetaCyc RXN-8892; not balanced as written (MI:C:-4/H:-8/N:-2/O:-1)
UDP-glucose + Orientin <=> UDP + H+ + isoorientin 4'-O-beta;-D-glucoside
  unnamed reaction, rxn59466; MetaCyc RXN-22903
O2 + 3-OH-2-oxindole-3-acetate + NADH-P-OR-NOP <=> Catechol + NAD-P-OR-NOP
  unnamed reaction, rxn59467; MetaCyc RXN-20920; not balanced as written (MI:C:-4/H:-3/N:-1/O:-4|CI:2)
NADP + (R)-dihydrodaidzein <=> NADPH + 2 H+ + Daidzein
  unnamed reaction, rxn59468; MetaCyc RXN-11640
Cholesterol + (13Z,16Z)-Docosadi-13,16-enoyl-CoA <=> CoA + cholest-5-en-3beta-yl (13Z,16Z-docosadienoate)
  unnamed reaction, rxn59469; dG'0 0.2 +/- 0.6 kcal/mol (eQuilibrator); MetaCyc RXN-20230
H2O + 1-(6-sulfo-alpha-D-quinovosyl)glycerol <=> Glycerol + 6-sulfo-alpha-D-quinovose
  unnamed reaction, rxn59470; dG'0 -2.6 +/- 0.6 kcal/mol (eQuilibrator); MetaCyc RXN-17701
Chrysophanol => Emodin
  unnamed reaction, rxn59471; MetaCyc RXN-8404; not balanced as written (MI:O:-1)
2 H+ + pyrrolomycin B <=> 4,6-dichloro-2-methylphenol + pyrrolomycin A
  unnamed reaction, rxn59472; MetaCyc RXN-22095; not balanced as written (CI:-2)
H2O + 5(S)-HEPE => 2 GSH + 5(S)-HpEPE
  unnamed reaction, rxn59473; MetaCyc RXN-23477; not balanced as written (MI:C:-20/H:-30/N:-6/O:-12/S:-2|CI:2)
H2O + Phenylacetic acid <=> Acetate + Phenol
  unnamed reaction, rxn59474; dG'0 1.5 +/- 0.8 kcal/mol (eQuilibrator); MetaCyc RXN-20737
3 H2O2 + CoproporphyrinogenIII <=> 6 H2O + Coproporphyrin III
  unnamed reaction, rxn59475; MetaCyc RXN0-7325
Reduced-ferredoxins + an oxidized type I cytochrome c3 <=> Oxidized-ferredoxins + a reduced type I cytochrome c3
  unnamed reaction, rxn59476; MetaCyc RXN-23216
UDP-GalNAc + alpha-L-Rha-(1->3)-alpha-D-GlcNAc-PP-Und <=> UDP + H+ + beta-D-GalNAc-(1->4)-alpha-L-Rha-(1->3)-alpha-D-GlcNAc-PP-undecaprenol
  unnamed reaction, rxn59477; dG'0 -2.1 +/- 0.5 kcal/mol (eQuilibrator); MetaCyc RXN-21913
H+ + Malonyl-CoA + Stearoyl-[acyl-carrier protein] + Donor-H2 <=> CoA + 2 CO2 + ACP + Acceptor + 1-nonadecene
  unnamed reaction, rxn59478; MetaCyc RXN-13261; not balanced as written (CPDFORMERROR)
D-Glucose + Phloretin => H2O + Phlorizin
  unnamed reaction, rxn59479; dG'0 -13.8 +/- 0.4 kcal/mol (eQuilibrator); MetaCyc RXN-22887
3-phosphoadenylylsulfate + DHA <=> Adenosine 3-5-bisphosphate + H+ + 3-beta-hydroxyandrost-5-en-17-one 3-sulfate
  unnamed reaction, rxn59480; MetaCyc RXN-20214
H2O + thromboxane A1 <=> thromboxane B1
  unnamed reaction, rxn59481; MetaCyc RXN-23458
H+ + Malonyl-CoA + Palmitoyl-ACP + Donor-H2 <=> CoA + 2 CO2 + ACP + Acceptor + 1-heptadecene
  unnamed reaction, rxn59482; MetaCyc RXN-13258; not balanced as written (CPDFORMERROR)
O2 + Tetrahydrobiopterin + Tyramine => Dopamine + 4alpha-hydroxy-5,6,7,8-tetrahydrobiopterin
  unnamed reaction, rxn59483; MetaCyc RXN-9978
H2O + 2 Oxidized-ferredoxins + 3,8-divinyl chlorophyll a <=> 2 H+ + 2 Reduced-ferredoxins + 71-hydroxychlorophyll a2
  unnamed reaction, rxn59484; MetaCyc RXN-21293
UDPglucuronate + 3-O-acetyl-alpha-L-Fuc-(1->3)-beta-D-Ribf-(1->4)-[alpha-L-Fuc-(1->2)]-beta-D-Gal-(1->3)-alpha-D-GlcNAc-PP-Und <=> UDP + H+ + beta-D-GlcA-(1->4)-3-O-acetyl-alpha-L-Fuc-(1->3)-beta-D-Ribf-(1->4)-[alpha-L-Fuc-(1->2)]-beta-D-Gal-(1->3)-alpha-D-GlcNAc-PP-Und
  unnamed reaction, rxn59485; dG'0 -1.3 +/- 0.6 kcal/mol (eQuilibrator); MetaCyc RXN-21897
S-Adenosyl-L-methionine + GDGT-1 <=> S-Adenosyl-homocysteine + H+ + BDGT-1
  unnamed reaction, rxn59486; MetaCyc RXN-22869
O2 + ETR-Quinols + butane <=> H2O + ETR-Quinones + (2R)-2-butanol
  unnamed reaction, rxn59487; MetaCyc RXN-17664
O2 + 20-OH-LTB4 + Reduced flavin <=> 2 H2O + H+ + Flavin + 20-oxo-leukotriene B4
  unnamed reaction, rxn59488; MetaCyc RXN-23438
FAD + Protein-Histidines <=> H+ + a [protein]-L-histidine-FADH2
  unnamed reaction, rxn59489; MetaCyc RXN-20704
H2O + O2 + L-Tryptophan + H+ => CO2 + NH3 + H2O2 + Indoleacetaldehyde
  unnamed reaction, rxn59490; MetaCyc RXN-5402
Undecaprenyl diphospho N-acetyl-glucosamine + UDP-N-acetyl-beta-L-quinovosamine <=> UDP + H+ + alpha-L- QuiNAc-(1->3)-alpha-D-GlcNAc-PP-undecaprenol
  unnamed reaction, rxn59491; dG'0 -2.1 +/- 0.5 kcal/mol (eQuilibrator); MetaCyc RXN-21882
UDP-N-acetylglucosamine + beta-L-Rha-(1->4)-alpha-D-GlcNAc-PP-Und <=> UDP + H+ + beta-D-GlcNAc-(1->3)-beta-L-Rha-(1->4)-alpha-D-GlcNAc-PP-Und
  unnamed reaction, rxn59492; MetaCyc RXN-22297
ATP + H+ + L-Valine <=> PPi + (L-valyl)adenylate
  unnamed reaction, rxn59493; MetaCyc RXN-22838
H2O + 4-nitrocatecholsulfate => Sulfate + H+ + 4-Nitrocatechol
  unnamed reaction, rxn59494; MetaCyc RXN-20165
H2O + O2 + Arachidonate => 5-iso prostaglandin F2alpha-VI
  unnamed reaction, rxn59495; MetaCyc RXN-23418
NAD + D-Glucoside <=> NADH + H+
  unnamed reaction, rxn59496; MetaCyc RXN-20682; not balanced as written (MI:C:-6/H:-9/O:-6/R:-1)
GDP-mannose + alpha-D-Man-(1->2)-alpha-D-Man-(1->2)-beta-D-Man-(1->3)-GlcNAc-PP-undecaprenol <=> GDP + H+ + beta-D-Man-(1->2)-alpha-D-Man-(1->2)-alpha-D-Man-(1->2)-beta-D-Man-(1->3)-GlcNAc-PP-undecaprenol
  unnamed reaction, rxn59497; MetaCyc RXN-21865
Xanthommatin => CO2 + decarboxylated xanthommatin
  unnamed reaction, rxn59498; MetaCyc RXN-22278
H2O + (+)-Limonene + Acceptor <=> Donor-H2 + (+)-perillyl alcohol
  unnamed reaction, rxn59499; MetaCyc RXN-20139; not balanced as written (CPDFORMERROR)
NADP + 6-Keto-PGF1a <=> NADPH + H+ + 6-Keto-PGE1
  unnamed reaction, rxn59500; dG'0 2.2 +/- 0.4 kcal/mol (eQuilibrator); MetaCyc RXN-23399
H2O + D-glyceroyl-CoA => CoA + H+ + Glycerate
  unnamed reaction, rxn59501; dG'0 -6.3 +/- 0.4 kcal/mol (eQuilibrator); MetaCyc RXN-20665
Acetyl-CoA + glycolyl-CoA <=> CoA + 4-hydroxy-3-oxobutanoyl-CoA
  unnamed reaction, rxn59502; dG'0 7.4 +/- 0.4 kcal/mol (eQuilibrator); MetaCyc RXN-21225
Ethanol + Octanoyl-CoA <=> CoA + Ethyl caprylate
  unnamed reaction, rxn59503; dG'0 -1.5 +/- 0.7 kcal/mol (eQuilibrator); MetaCyc RXN3O-9875
H2O + P. gingivalis Kdo2-lipid A (3'-deacylated, 4'-dephosphorylated) => Phosphate + P. gingivalis Kdo2-lipid A (3'-deacylated, non-phosphorylated)
  unnamed reaction, rxn59504; dG'0 -3.7 +/- 0.4 kcal/mol (eQuilibrator); MetaCyc RXN-22262
Allysine + (1-deoxy-D-fructos-1-yl)amine => H2O + (2S,6E)-2-amino-6-{[(3S,4R,5R)-3,4,5,6-tetrahydroxy-2-oxohexyl]imino}hexanoate
  unnamed reaction, rxn59505; MetaCyc RXN-22799
L-Glutamate + Pyruvophenone <=> 2-Oxoglutarate + Cathinone
  unnamed reaction, rxn59506; dG'0 1.1 +/- 0.5 kcal/mol (eQuilibrator); MetaCyc RXN-9338
NAD-P-OR-NOP + 4beta-carboxy-4alpha-methyl-5alpha-cholesta-8,24-dien-3beta-ol <=> CO2 + 3-Keto-4-methylzymosterol + NADH-P-OR-NOP
  unnamed reaction, rxn59507; MetaCyc RXN-20116
H2O + Citrulline => Ornithine + Carbamate
  unnamed reaction, rxn59508; MetaCyc RXN-23370
ATP + a phytosphingosine <=> ADP + H+ + a phytosphingosine 1-phosphate
  unnamed reaction, rxn59509; MetaCyc RXN-20648
H+ + Reduced-Factor-F420 + (2S)-4-propylidene-2,3-dihydropyrrole-2-carboxylate <=> Oxidized-Factor-F420 + (2S)-4-propyl-2,3-dihydro-1H-pyrrole-2-carboxylate
  unnamed reaction, rxn59510; MetaCyc RXN-21207
O2 + 2 H+ + 2 FERROCYTOCHROME-B5 + (3beta,9beta)-4alpha-demethyl-4alpha-methylhydroxy-9,19-cyclolanost-24-en-3-ol <=> 2 H2O + 2 FERRICYTOCHROME-B5 + (3beta,9beta)-4alpha-demethyl-4alpha-formyl-9,19-cyclolanost-24-en-3-ol
  unnamed reaction, rxn59511; MetaCyc RXN-21827
Glycine + D-Glucose <=> H2O + fructoseglycine
  unnamed reaction, rxn59512; MetaCyc RXN-22776
NH3 + beta-D-GlcNAc-(1->4)-Mur2Ac(oyl-L-Ala-gamma-D-O-P-Glu-L-Lys-D-Ala-D-Ala)-di-trans,octa-cis-undecaprenyl diphosphate <=> Phosphate + H+ + GlcNAc-(1->4)-MurNAc(oyl-L-Ala-gamma-D-iGln-L-Lys-D-Ala-D-Ala)-diphosphoundecaprenol
  unnamed reaction, rxn59513; dG'0 -5.9 +/- 0.7 kcal/mol (eQuilibrator); MetaCyc RXN-20091
DMAPP + quinolinone B => PPi + peniprequinolone
  unnamed reaction, rxn59514; MetaCyc RXN-23346
ATP + an L-amino acyl-L-cysteinyl dipeptide residue <=> PPi + AMP + H+ + (1S,4R)-2-(C-substituted-aminomethyl)-4-acyl-2-thiazoline residue
  unnamed reaction, rxn59515; MetaCyc RXN-21184
O2 + Tryptophol => H2O2 + 2-(-indol-3-ylidene)ethanol
  unnamed reaction, rxn59516; MetaCyc RXN-21804
O2 + Linoleate + Reduced flavin <=> H2O + H+ + Vernolic acid + Flavin
  unnamed reaction, rxn59517; MetaCyc RXN-22222
NAD-P-OR-NOP + alpha-L-arabinopyranose <=> H+ + L-Arabinono-1,4-lactone + NADH-P-OR-NOP
  unnamed reaction, rxn59518; MetaCyc RXN-8774
H2O + 4-(1-methyl-2-delta1-pyrrolidinyl)-3-oxobutanoate => 4-[1-methyl-2-(5-hydroxy)pyrrolidinyl]-3-oxobutanoate
  unnamed reaction, rxn59519; MetaCyc RXN-22758
H2O + ATP + Double-Stranded-DNAs <=> ADP + Phosphate + 2 Double-Stranded-DNA-with-terminal-PO4s
  unnamed reaction, rxn59520; MetaCyc 3.1.21.3-RXN; not balanced as written (MI:C:30/H:41/O:38/P:8/R:6|CI:-13)
FADH2 + ETR-Quinones <=> FAD + ETR-Quinols
  unnamed reaction, rxn59521; MetaCyc RXN-20072
PPi + microcin C intermediate 3 => ATP + microcin C intermediate 2
  unnamed reaction, rxn59522; MetaCyc RXN-23326
O2 + Reduced flavin + 29-norlanosterol <=> H2O + H+ + Flavin + 4alpha-methyl-14alpha-hydroxymethyl-5alpha-cholesta-8,24-dien-3beta-ol
  unnamed reaction, rxn59523; MetaCyc RXN-21165
NAD + a short-chain (3S)-3-hydroxy-2-methylacyl-CoA <=> NADH + H+ + a short-chain 2-methyl-3-oxoacyl-CoA
  unnamed reaction, rxn59524; MetaCyc RXN-21782
ATP + L-Glutamate + tetrahydropteroate <=> ADP + Phosphate + H+ + Tetrahydrofolate
  unnamed reaction, rxn59525; MetaCyc RXN2DNV-43
NAD + (24E)-4alpha-carboxy-stigmasta-7,24(241)-dien-3beta-ol <=> NADH + CO2 + isoavenastenone
  unnamed reaction, rxn59526; MetaCyc RXN-22204
H2O + 2 orsellinoyl-[pks] <=> H+ + Lecanoric acid + 2 Polyketide-ACP-Proteins
  unnamed reaction, rxn59527; MetaCyc RXN-22733
NADH + O2 + 2 H+ + AHBA => H2O + NAD + CO2 + 5-aminobenzene-1,3-diol
  unnamed reaction, rxn59528; MetaCyc RXN-23298
5S-Hydroperoxy-18R-HEPE => H2O + (7E,9E,11Z,14Z,18R,16E)-(5S,6S)-5,6-epoxyicosa-15-hydroxy-7,9,11,14,18-pentaenoate
  unnamed reaction, rxn59529; MetaCyc RXN-20582
Vanillylamine + 7-methyloct-6-enoyl-CoA <=> CoA + H+ + 5-ene-7-methyl norcapsaicin
  unnamed reaction, rxn59530; dG'0 -5.4 +/- 0.6 kcal/mol (eQuilibrator); MetaCyc RXN-21142
(3S)-3-hydroxy-2-propylpentanoyl-CoA <=> H2O + (2E)-2-propylpent-2-enoyl-CoA
  unnamed reaction, rxn59531; dG'0 -0.2 +/- 0.5 kcal/mol (eQuilibrator); MetaCyc RXN-21766
ADP-D-glycero-D-manno-heptose + alpha-D,D-Hep-(1->3)-alpha-D-Glu-(1->3)-[alpha-D-Glu-(1->6)]3-alpha-D,D-Hep-(1->3)-beta-L-Fuc-(1->3)-alpha-D-GlcNAc-diphospho-ditrans,octacis-undecaprenol <=> ADP + H+ + [alpha-D,D-Hep-(1->3)]2-alpha-D-Glu-(1->3)-[alpha-D-Glu-(1->6)]3-alpha-D,D-Hep-(1->3)-beta-L-Fuc-(1->3)-alpha-D-GlcNAc-diphospho-ditrans,octacis-undecaprenol
  unnamed reaction, rxn59532; MetaCyc RXN2DNV-24
D-Erythrose4-phosphate <=> D-Threose 4-phosphate
  unnamed reaction, rxn59533; dG'0 -0.6 +/- 0.5 kcal/mol (eQuilibrator); MetaCyc RXN-22715
H2O + a 5-formylcytosine in DNA <=> DNA-containing-a-Apyrimidinic-Sites + 5-formylcytosine
  unnamed reaction, rxn59534; MetaCyc RXN-23272
H2O + a 1-palmitoyl-2-acyl-sn-glycerol 3-phosphate <=> Phosphate + a 1-palmitoyl-2-acyl-sn-glycerol
  unnamed reaction, rxn59535; MetaCyc RXN-20566
7-carboxymellein + a phenylalanyl-[L-phenylalanyl-carrier protein] <=> H+ + ochratoxin B + a holo-[L-phenylalanyl-carrier protein]
  unnamed reaction, rxn59536; MetaCyc RXN-21098
O2 + 2 H+ + 2 Reduced-ferredoxins + (16R)-hydroxy-ent-kauran-19-oate <=> 2 H2O + 2 Oxidized-ferredoxins + (11S,16S)-ent-kauran-11,16-epoxy-19-oate
  unnamed reaction, rxn59537; MetaCyc RXN-21747
H2O + UDP-2-N-[(3R)-3-hydroxyoctadecanoyl]-3-O-[(3R)-3-hydroxyhexadecanoyl]-alpha-D-glucosamine => 2 H+ + UMP + lipid X (H. pylori)
  unnamed reaction, rxn59538; MetaCyc RXN2DNV-1
2 alpha-L-Fuc-(1->2)-beta-D-Gal-(1->3)-alpha-D-GalNAc-(1->3)-alpha-D-GlcNAc-PP-undecaprenol <=> H+ + Bactoprenyl diphosphate + Salmonella enterica serotype O:13 O antigen
  unnamed reaction, rxn59539; MetaCyc RXN-22162; not balanced as written (MI:C:28/H:45/N:2/O:19/R:1)
GDP-mannose + Man-13-Man-13-Man-12-Man-12-Man-Proteins <=> H+ + GMP + an alpha-D-Man-(1->3)-alpha-D-Man-(1->3)-[alpha-D-Man-6P-]-alpha-D-Man-(1->2)-alpha-D-Man-(1->2)-alpha-D-Man-3-O-(Ser/Thr)-[protein]
  unnamed reaction, rxn59540; MetaCyc RXN-22694
Sucrose + Brachiose <=> D-Fructose + Isomaltosaccharide
  unnamed reaction, rxn59541; dG'0 -4.4 +/- 1.6 kcal/mol (dGPredictor); MetaCyc RXN-23251
H2O + an N-(acyl)ethanolamine plasmalogen <=> H+ + N-Acylethanolamines + a 2-acyl-1-Z-alk-1-enyl-sn-glycerol 3-phosphoate
  unnamed reaction, rxn59542; MetaCyc RXN-20550
H2O + L-Asp(4-L-Arg) <=> L-Aspartate + L-Arginine
  unnamed reaction, rxn59543; MetaCyc RXN-21711
GDP-mannose + alpha-D-mannosyl-(1->3)-N-acetyl-beta-D-quinovosaminyl-diphospho-ditrans,octacis-undecaprenol <=> GDP + H+ + alpha-D-Man-(1->3)-alpha-D-Man-(1->3)-beta-D-QuiNAc-PP-Und
  unnamed reaction, rxn59544; MetaCyc RXN2B4Q-44
2 alpha-L-Fuc-(1->2)-beta-D-Gal-(1->3)-beta-D-GalNAc-(1->4)-alpha-D-Gal-(1->3)-alpha-D-GalNAc-PP-Und <=> H+ + Bactoprenyl diphosphate + Escherichia coli serotype O:128 O antigen
  unnamed reaction, rxn59545; MetaCyc RXN-22141; not balanced as written (MI:C:34/H:55/N:2/O:24/R:1)
H2O + (+)-Pinoresinol + 2 Oxidized-Azurins <=> 2 H+ + 2 Reduced-Azurins + (+)-6-hydroxypinoresinol
  unnamed reaction, rxn59546; MetaCyc RXN-19409; not balanced as written (CI:2)
PPi + (crotonyl)adenylate => ATP + H+ + 2-Butenoate
  unnamed reaction, rxn59547; MetaCyc RXN-22667
S-Adenosyl-L-methionine + ajmaline <=> S-Adenosyl-homocysteine + Nbeta-methylajmaline
  unnamed reaction, rxn59548; MetaCyc RXN-19989; not balanced as written (MI:+:1/H:-1|CI:-1)
ATP + CoA + (2R)-2,4-dihydroxybutanoate <=> PPi + AMP + (2R)-2,4-dihydroxybutanoyl-CoA
  unnamed reaction, rxn59549; dG'0 -2.8 +/- 0.4 kcal/mol (eQuilibrator); MetaCyc RXN-23226
H2O + 1-acyl-2-(5Z,8Z,11Z,14Z-eicosatetraenoyl)-sn-glycero-3-phosphocholine <=> H+ + Choline + a 1-acyl-2-(5Z,8Z,11Z,14Z)-eicosatetraenoyl-sn-glycero-3-phosphate
  unnamed reaction, rxn59550; MetaCyc RXN-20531
O2 + Reduced flavin + (6E)-nerolidol <=> H2O + H+ + Flavin + (6E)-9-hydroxynerolidol
  unnamed reaction, rxn59551; MetaCyc RXN-21054
H2O + 12(R)-HETE => 2 GSH + 12(R)-HPETE
  unnamed reaction, rxn59552; MetaCyc RXN-21584; not balanced as written (MI:C:-20/H:-30/N:-6/O:-12/S:-2|CI:2)
Acetyl-CoA + O-Acetyl-L-serine <=> CoA + H+ + N,O-bisacetyl-L-serine
  unnamed reaction, rxn59553; MetaCyc RXN1R65-39
UDP-D-galactopyranose + N-Acetyl-alpha-D-galactosaminyl-diphospho-ditrans,octacis-undecaprenol <=> UDP + H+ + alpha-D-Gal-(1->3)-alpha-D-GalNAc-PP-Und
  unnamed reaction, rxn59554; dG'0 -1.5 +/- 0.5 kcal/mol (eQuilibrator); MetaCyc RXN-22119
H2O + an N-stearoyl-phosphatidylethanolamine <=> H+ + L-PHOSPHATIDATE + N-(2-hydroxyethyl)octadecanamide
  unnamed reaction, rxn59555; MetaCyc RXN-20515
(3R)-hydroxy-nonanoyl-CoA => CoA
  unnamed reaction, rxn59556; MetaCyc RXN-21038; not balanced as written (MI:C:-9/H:-16/O:-2)
Sucrose + 1-6-alpha-D-glucan <=> D-Fructose + a (1->6)-alpha-D-glucan with an alpha-(1->2)-branch
  unnamed reaction, rxn59557; MetaCyc RXN-21032
ATP + S + ETR-Quinols + cytidylyl molybdenum cofactor (trioxo) <=> ADP + Phosphate + H+ + ETR-Quinones + cytidylyl molybdenum cofactor (sulfo-dioxo)
  unnamed reaction, rxn59558; MetaCyc RXN-21549
4-(L-Alanin-3-yl)-2-hydroxy-cis,cis-muconate 6-semialdehyde + NAD-P-OR-NOP <=> H+ + Stizolobate + NADH-P-OR-NOP
  unnamed reaction, rxn59559; MetaCyc RXN-12858
dTDP-rhamnose + beta-D-Qui4NAc-(1->2)-alpha-D-Man-(1->4)-beta-D-Gal-(1->3)-alpha-D-GlcNAc-PP-Und <=> H+ + dTDP + beta-D-Qui4NAc-(1->2)-[alpha-L-Rha-(1->3)]-alpha-D-Man-(1->4)-beta-D-Gal-(1->3)-alpha-D-GlcNAc-PP-Und
  unnamed reaction, rxn59560; dG'0 -4.0 +/- 0.7 kcal/mol (eQuilibrator); MetaCyc RXN-22098
UDP-N-acetylglucosamine + Und-PP-MurNAc-L-Ala-gamma-D-Glu-meso-DAP-D-Ala-D-Lac <=> UDP + H+ + Und-PP-[beta-D-GlcNAc-(1->4)]-MurNAc-L-Ala-gamma-D-Glu-meso-DAP-D-Ala-D-Lac
  unnamed reaction, rxn59561; MetaCyc RXN-22611
3-phosphoadenylylsulfate + Heparan-sulfate-L-IdoA-2S <=> Adenosine 3-5-bisphosphate + H+ + HEPARIN-GLUCOSAMINE-3-O-SULFATE
  unnamed reaction, rxn59562; MetaCyc 2.8.2.30-RXN; not balanced as written (MI:C:-6/H:-4/S:1|CI:2)
H2O + a 4-O-methyl-D-glucurono-D-xylan <=> a beta-D-xylosyl-(1->4)-[4-O-methyl-alpha-D-glucuronosyl-(1->2)]-beta-D-xylosyl-[(1->4)-D-xylose]n
  unnamed reaction, rxn59563; MetaCyc RXN-23175; not balanced as written (MI:C:-12/H:-18/O:-11/R:-1|CI:1)
elemol => (-)-hedycaryol
  unnamed reaction, rxn59564; MetaCyc RXN-20458
O2 + Fatty-Acids <=> 2R-HYDROPEROXY-FATTY-ACIDS
  unnamed reaction, rxn59565; MetaCyc RXN-4121; not balanced as written (MI:C:1/H:1|CI:-1)
NADPH + O2 + H+ + decan-4-one => H2O + NADP + hexyl butanoate
  unnamed reaction, rxn59566; MetaCyc RXN-21010
S-Adenosyl-L-methionine + Cathinone <=> S-Adenosyl-homocysteine + H+ + (S)-2-methylamino-1-phenylpropan-1-one
  unnamed reaction, rxn59567; MetaCyc RXN-21530
UDP-glucose + alpha-Neu5Ac-(2->3)-beta-D-Glc-(1->3)-alpha-D-GalNAc-PP-Und <=> UDP + H+ + alpha-Neu5Ac-(2->3)-[alpha-D-Glc-(1->2)]-beta-D-Glc-(1->3)-alpha-D-GalNAc-PP-Und
  unnamed reaction, rxn59568; dG'0 -1.4 +/- 0.6 kcal/mol (eQuilibrator); MetaCyc RXN-22078
H2O + N-acetylmuramoyl-L-alanyl-D-isoglutaminyl-N-(beta-D-asparaginyl)-L-lysyl-D-alanine-diphosphoundecaprenyl-N-acetylglucosamine <=> D-Alanine + Und-PP-[beta-D-GlcNAc-(1->4)]-MurNAc-L-Ala-gamma-D-iGln-(6-N-beta-D-Asn)-L-Lys
  unnamed reaction, rxn59569; dG'0 -2.1 +/- 0.7 kcal/mol (eQuilibrator); MetaCyc RXN-22590
ATP + D-glycero-D-galacto-heptose 7-phosphate <=> ADP + H+ + D-glycero-alpha-D-galacto-heptose 1,7-bisphosphate
  unnamed reaction, rxn59570; dG'0 -2.6 +/- 0.4 kcal/mol (eQuilibrator); MetaCyc RXN-23153
2-Methylbutyryl-CoA + D-alanyl-3-O-methylprotoansatrienin => CoA + H+ + trienomycin B
  unnamed reaction, rxn59571; MetaCyc RXN-20431
H2O + THF-GLU-N <=> L-Glutamate + Tetrahydrofolate
  Folatepolyglutamate(n), rxn59572; MetaCyc RXN-3741; not balanced as written (MI:C:5/H:6/N:1/O:4/R:-1|CI:-2)
Acetyl-CoA + purpurea glycoside A <=> CoA + lanatoside A
  unnamed reaction, rxn59573; dG'0 1.7 +/- 0.6 kcal/mol (eQuilibrator); MetaCyc RXN-20980
O2 + Reduced flavin + pretenellin A <=> 2 H2O + 2 H+ + Flavin + 3-[(2E,4E)-4,6-dimethyl-2,4-octadienoyl]-4-hydroxy-5-(4-hydroxyphenyl)-2(1H)-pyridinone
  unnamed reaction, rxn59574; MetaCyc RXN-15886
S-Adenosyl-L-methionine + 5-HYDROXYU34-TRNA <=> S-Adenosyl-homocysteine + H+ + a 5-methoxyuridine34 in tRNA
  unnamed reaction, rxn59575; MetaCyc RXN8J2-148
H2O + creatinine phosphate => Phosphocreatine
  unnamed reaction, rxn59576; MetaCyc RXN-22062
H+ + Bactoprenyl diphosphate => GlcNAc-(1->4)-MurNAc(oyl-L-Ala-gamma-D-Glu-L-Lys-(Gly)5-D-Ala-D-Ala)-diphosphoundecaprenol
  unnamed reaction, rxn59577; MetaCyc RXN-22558; not balanced as written (MI:C:-49/H:-80/N:-14/O:-23)
AMP + ADP-L-glycero-D-manno-heptose => ADP + H+ + SEP-540
  unnamed reaction, rxn59578; MetaCyc RXN-23137
4-hydroxy-1,17-dioxo-2,3-seco-androstan-3-oyl-CoA => H2O + 1,17-dioxo-2,3-seco-androsta-4-en-3-oyl-CoA
  unnamed reaction, rxn59579; dG'0 -12.7 +/- 0.6 kcal/mol (eQuilibrator); MetaCyc RXN-21491
Acetyl-CoA + N-terminal L-Glu-L-Glu-L-Glu residue <=> CoA + H+ + N-terminal N-acetyl-L-Glu-L-Glu-L-Glu residue
  unnamed reaction, rxn59580; MetaCyc RXN66-677
UDP-glucose + beta-D-Man-(1->2)-alpha-D-Man-(1->2)-alpha-D-Man-(1->2)-beta-D-Man-(1->3)-GlcNAc-PP-undecaprenol <=> UDP + H+ + beta-D-Man-(1->2)-alpha-D-Man-(1->2)-alpha-D-Man-(1->2)-[alpha-D-Glu-(1->3)]-beta-D-Man-(1->3)-alpha-D-GlcNAc-PP-undecaprenol
  unnamed reaction, rxn59581; dG'0 -1.4 +/- 0.6 kcal/mol (eQuilibrator); MetaCyc RXN-22046
H2O + 2 NAD-P-OR-NOP + Nitroaromatic-Red-Compounds <=> 3 H+ + 2 NADH-P-OR-NOP + a primary nitroalkane
  unnamed reaction, rxn59582; MetaCyc RXN-13853
pendp + sn-3-(O-farnesylgeranyl)glycerol 1-phosphate <=> PPi + 2,3-bis-O-geranylfarnesyl-sn-glycerol 1-phosphate
  unnamed reaction, rxn59583; MetaCyc RXN-23120
ATP + L-Glutamate + (S)-2-Aminobutanoate <=> ADP + Phosphate + H+ + gamma-L-glutamyl-(S)-2-aminobutanoate
  unnamed reaction, rxn59584; dG'0 -2.8 +/- 0.7 kcal/mol (eQuilibrator); MetaCyc RXN-20400
H2O + alpha-L-fucopyranosyl-(1->3)-N-acetyl-D-glucosamine => N-Acetyl-D-glucosamine + L-Fucose
  unnamed reaction, rxn59585; dG'0 -3.6 +/- 0.7 kcal/mol (eQuilibrator); MetaCyc RXN197R-54
22-hydroxy-3-oxochol-4-en-24-oyl-CoA <=> Acetyl-CoA + 3,23-dioxo-23,24-bisnorchol-4-ene
  unnamed reaction, rxn59586; dG'0 0.5 +/- 0.3 kcal/mol (eQuilibrator); MetaCyc RXN-21472
2 alpha-D-Par-(1->3)-alpha-D-Man-(1->4)-alpha-L-Rha-(1->3)-alpha-D-Gal-PP-Und <=> H+ + Bactoprenyl diphosphate + Salmonella enterica serotype O:2 O antigen
  unnamed reaction, rxn59587; MetaCyc RXN-22030; not balanced as written (MI:C:24/H:39/O:17/R:1)
O2 + 4 hemigossypol-6-methyl ether => 2 H2O + 2 gossypol-6,6'-dimethyl ether
  unnamed reaction, rxn59588; MetaCyc RXN-9051
a (9R)-HPODE-acylceramide <=> an epoxylated acylceramide
  unnamed reaction, rxn59589; MetaCyc RXN-23032
H+ + Malonyl-CoA + (6Z,9Z,12Z,15Z,18Z)-Tetracosapentaenoyl-CoA <=> CoA + CO2 + (8Z,11Z,14Z,17Z,20Z)-3-oxohexacosapentaenoyl-CoA
  unnamed reaction, rxn59590; MetaCyc RXN-20384
Pyridoxal phosphate + Donor-H2 <=> Pyridoxine phosphate + Acceptor
  unnamed reaction, rxn59591; MetaCyc RXN-20906; not balanced as written (CPDFORMERROR)
UDP-glucose + eugenol O-beta-D-xylopyranosyl-(1->6)-O-beta-D-glucopyranoside <=> UDP + H+ + eugenol 2-O-beta-D-glucopyranosyl-(1 -> 2)-[O-beta-D-xylopyranosyl-(1 -> 6)]-O-beta-D-glucopyranoside
  eugenyl-xylopyranosyl-glucopyranoside glucosyltransferase, rxn59592; dG'0 -1.4 +/- 0.6 kcal/mol (eQuilibrator); MetaCyc RXN18C3-54
ATP + CoA + (4E)-6-methylhept-4-enoate <=> ADP + Phosphate + (4E)-6-methylhept-4-enoyl-CoA
  unnamed reaction, rxn59593; dG'0 -0.3 +/- 1.5 kcal/mol (dGPredictor); MetaCyc RXN-21445
H2O + PCTR2 <=> Glycine + PCTR3
  unnamed reaction, rxn59594; dG'0 -2.3 +/- 0.6 kcal/mol (eQuilibrator); MetaCyc RXN-23013
H2O + a mature peptidoglycan with D,D cross-links (meso-diaminopimelate containing) <=> GlcNAc-1,6-anhydro-MurNAc-(L-alanyl-gamma-D-glutamyl-meso-2,6-diaminopimeloyl-D-alanine) tetrapeptide + CPD-17931
  unnamed reaction, rxn59595; MetaCyc RXN0-3461
ATP + CoA + a phenylalkanoate <=> PPi + AMP + H+ + a phenylalkanoyl-CoA
  unnamed reaction, rxn59596; MetaCyc RXN-20889
Acetyl-CoA + sucrose-3-lauroyl-4-isovaleroyl-3'-isovalerate <=> CoA + sucrose-2-acetyl-3-lauroyl-4-isovaleroyl-3'-isovalerate
  sucrose-3-lauroyl-4-isovaleroyl-3'-isovaleroyl-2-acetyltransferase, rxn59597; dG'0 1.7 +/- 0.6 kcal/mol (eQuilibrator); MetaCyc RXN18C3-37
H2O + (7E,9E,11Z,14Z,18R,16E)-(5S,6S)-5,6-epoxyicosa-15-hydroxy-7,9,11,14,18-pentaenoate <=> Resolvin E1
  unnamed reaction, rxn59598; dG'0 3.8 +/- 0.7 kcal/mol (eQuilibrator); MetaCyc RXN66-496
H2O + glutaramate => NH3 + Glutarate
  unnamed reaction, rxn59599; dG'0 -5.0 +/- 0.6 kcal/mol (eQuilibrator); MetaCyc RXN-21417
NADP + 5-METHYL-THF-GLU-N <=> NADPH + H+ + METHYLENE-THF-GLU-N
  unnamed reaction, rxn59600; MetaCyc RXN-21991
ADP-L-glycero-D-manno-heptose + an alpha-Hep-(1->3)-4-O-phospho-alpha-Hep-(1->5)-[alpha-Kdo-(2->4)]-alpha-Kdo-(2->6)-[lipid A] <=> ADP + H+ + an alpha-Hep-(1->7)-alpha-Hep-(1->3)-4-O-phospho-alpha-Hep-(1->5)-[alpha-Kdo-(2->4)]-alpha-Kdo-(2->6)-[lipid A]
  unnamed reaction, rxn59601; MetaCyc RXN-22479
a [protein]-3-O-(L-glutamyl)-L-threonine <=> L-Glutamate + 2 H+ + a [protein]-dehydrobutyrine
  unnamed reaction, rxn59602; MetaCyc RXN-22992
NADPH + H+ + trans-hexatriaconta-2-enoyl-CoA => NADP + hexatriacontanoyl-CoA
  unnamed reaction, rxn59603; dG'0 -15.5 +/- 0.4 kcal/mol (eQuilibrator); MetaCyc RXN-20351
H+ + Palmitoyl-ACP + N-(3-hydroxyhexadecanoyl)glycine <=> ACP + N-[(3-palmitoyloxy)-palmitoyl]glycine
  unnamed reaction, rxn59604; MetaCyc RXN-20867; not balanced as written (CI:-1)
O2 + ABEE + Donor-H2 <=> H2O + Acceptor + 4-hydroxylaminobenzoate
  unnamed reaction, rxn59605; MetaCyc RXN-12210; not balanced as written (CPDFORMERROR)
Sucrose + Isobutyryl-CoA <=> CoA + sucrose mono-4-isobutanoate
  sucrose 4-isobutanoyltransferase, rxn59606; MetaCyc RXN18C3-24
NADP + CDP-6-deoxy-alpha-D-gulose <=> NADPH + H+ + CDP-4-dehydro-6-deoxy-alpha-D-gulose
  unnamed reaction, rxn59607; MetaCyc RXN-21377
O2 + 3beta-Hydroxy-5alpha-pregnane-20-one + Reduced flavin <=> H2O + H+ + Flavin + 17-hydroxyallopregnanolone
  unnamed reaction, rxn59608; MetaCyc RXN-21975
Acceptor + miltiradiene <=> dehydroabietadiene + Donor-H2
  unnamed reaction, rxn59609; MetaCyc RXN-16785; not balanced as written (CPDFORMERROR)
ADP-L-glycero-D-manno-heptose + alpha-Hep-(1->3)-4-O-phospho-alpha-Hep-(1->5)-[alpha-Kdo-(2->4)]-alpha-Kdo-(2->6)-lipid A (E. coli) <=> ADP + H+ + (heptosyl)3-Kdo2-lipid A-phosphate (E. coli)
  unnamed reaction, rxn59610; MetaCyc RXN-22462
H2O + alpha-Kdo-(2->4)-alpha-Kdo-(2->6)-lipid A form A (P. putida) => H+ + (3R)-3-hydroxydecanoic acid + alpha-Kdo-(2->4)-alpha-Kdo-(2->6)-lipid A form B (P. putida)
  unnamed reaction, rxn59611; dG'0 -7.2 +/- 0.6 kcal/mol (eQuilibrator); MetaCyc RXN-20796
UDP-xylose + beta1-tomatine <=> UDP + H+ + Tomatine
  unnamed reaction, rxn59612; dG'0 -2.3 +/- 0.5 kcal/mol (eQuilibrator); MetaCyc RXN18C3-12
O2 + 17alpha-Hydroxyprogesterone + Reduced flavin <=> H2O + H+ + Cortodoxone + Flavin
  unnamed reaction, rxn59613; MetaCyc RXN66-356
O2 + 2 H+ + Chlorotoluron + 2 Reduced-ferredoxins <=> H2O + Formaldehyde + 2 Oxidized-ferredoxins + 3-(3-chloro-4-methylphenyl)-1-methylurea
  unnamed reaction, rxn59614; MetaCyc RXN-21359
UDP-N-acetylglucosamine + alpha-D-GalNAc-(1->3)-beta-D-Man-(1->4)-beta-D-Glc-(1->3)-alpha-D-GalNAc-PP-Und <=> UDP + H+ + alpha-D-GalNAc-(1->3)-[beta-D-GlcNAc-(1->2)]-beta-D-Man-(1->4)-beta-D-Glc-(1->3)-alpha-D-GalNAc-PP-Und
  unnamed reaction, rxn59615; MetaCyc RXN-21959
2 4,6-pyruvoyl-beta-D-Glc-(1->3)-6-O-succinoyl-beta-D-Glc-(1->3)-beta-D-Glc-(1->6)-beta-D-Glc-(1->6)-beta-D-Glc-(1->4)-6-O-acetyl-beta-D-Glc-(1->4)-beta-D-Glc-(1->3)-alpha-D-Gal-PP-Und <=> H+ + Bactoprenyl diphosphate + succinoglycan dimer
  unnamed reaction, rxn59616; MetaCyc RXN-22429
H2O + N-Acetyl-alpha-D-galactosaminyl-(1,3)-[alpha-L-fucosyl-(1,2)]-D- galactoside <=> N-Acetyl-D-chondrosamine + alpha-L-Fucosyl-(1->2)-D-galactosyl-R
  unnamed reaction, rxn59617; MetaCyc 3.2.1.49-RXN
pronaphthomycin => H2O + H+ + naphthomycin E
  unnamed reaction, rxn59618; MetaCyc RXN-20297
O2 + Eicosapentaenoic acid + Donor-H2 <=> H2O + Acceptor + 8-HEPE
  unnamed reaction, rxn59619; MetaCyc RXN-23513; not balanced as written (CPDFORMERROR)
2-Oxoglutarate + Pyoverdine I <=> L-Glutamate + 2-oxoglutarate-pyoverdine I
  unnamed reaction, rxn59620; MetaCyc RXN-20774; not balanced as written (MI:C:1/H:4/N:1|CI:1)
NAD + 3-Oxo-5beta-cholanate <=> NADH + H+ + 3-oxochol-4-en-24-oate
  unnamed reaction, rxn59621; MetaCyc RXN-21341
UDP-D-galactopyranose + beta-D-Qui3NAc-(1->3)-beta-D-Ribf-(1->4)-beta-D-Gal-(1->3)-alpha-D-GalNAc-PP-Und <=> UDP + H+ + beta-D-Qui3NAc-(1->3)-beta-D-Ribf-(1->4)-[alpha-D-Gal-(1->3)]-beta-D-Gal-(1->3)-alpha-D-GalNAc-PP-Und
  unnamed reaction, rxn59622; dG'0 -1.5 +/- 0.5 kcal/mol (eQuilibrator); MetaCyc RXN-21943
2 D-Glucose + (+)-Pinoresinol => 2 H2O + (+)-pinoresinol diglucoside
  unnamed reaction, rxn59623; dG'0 -27.5 +/- 0.7 kcal/mol (eQuilibrator); MetaCyc RXN-22409
O2 + 2 H+ + 2 Reduced-ferredoxins + 4'-deshydroxyleinamycin <=> H2O + Leinamycin + 2 Oxidized-ferredoxins
  unnamed reaction, rxn59624; MetaCyc RXN-22918
O2 + 2 H+ + Rifamycin W + 2 Reduced-ferredoxins <=> H2O + 2 Oxidized-ferredoxins + Rif5 intermediate 1
  unnamed reaction, rxn59625; MetaCyc RXN-20252
delta17-6-oxo-prostaglandin F1alpha => H2O + prostaglandin I3
  unnamed reaction, rxn59626; MetaCyc RXN-23491
(R)-8-oxocitronellyl enol => (-)-cis,trans-nepetalactol
  unnamed reaction, rxn59627; MetaCyc RXN-20750
N-Acetyl-alpha-neuraminate <=> H2O + 2,7-Anhydro-alpha-N-acetylneuraminic acid
  unnamed reaction, rxn59628; MetaCyc RXN0-7367
Acetyl-CoA + beta-D-Glc-(1->4)-beta-D-Glc-(1->3)-alpha-D-Gal-diphosphoundecaprenol <=> CoA + 6-O-acetyl-beta-D-Glc-(1->4)-beta-D-Glc-(1->3)-alpha-D-Gal-PP-Und
  unnamed reaction, rxn59629; dG'0 0.1 +/- 0.6 kcal/mol (eQuilibrator); MetaCyc RXN-21324
dTDP-rhamnose + alpha-L-Rha-(1->3)-alpha-L-Rha-(1->2)-alpha-L-Rha-(1->3)-alpha-D-GlcNAc-PP-Und <=> H+ + dTDP + alpha-L-Rha-(1->2)-alpha-L-Rha-(1->3)-alpha-L-Rha-(1->2)-alpha-L-Rha-(1->3)-alpha-D-GlcNAc-PP-Und
  unnamed reaction, rxn59630; dG'0 -4.0 +/- 0.7 kcal/mol (eQuilibrator); MetaCyc RXN-21927
O2 + Reduced flavin + 20-dihydro-chaetoglobosin A <=> 2 H2O + H+ + Flavin + chaetoglobosin A
  20-dihydro-chaetoglobosin A oxidase, rxn59631; MetaCyc RXN-16187
O2 + Methylarsonite + Donor-H2 <=> Methanol + Arsenite + Acceptor
  unnamed reaction, rxn59632; MetaCyc RXN-22372; not balanced as written (CPDFORMERROR)
H2O + a flavonoid beta-D-glucoside <=> D-Glucose + Flavonoids
  unnamed reaction, rxn59633; MetaCyc RXN-22900; not balanced as written (CPDFORMERROR)
Cholesterol + Decanoyl-CoA <=> CoA + cholesteryl decanoate
  unnamed reaction, rxn59634; dG'0 0.2 +/- 0.6 kcal/mol (eQuilibrator); MetaCyc RXN-20227
H2O + (15S)-hydroxy-(5Z,8Z,11Z,13E,17Z)-eicosapentaenoate => 2 GSH + 15(S)-HpEPE
  unnamed reaction, rxn59635; MetaCyc RXN-23474; not balanced as written (MI:C:-20/H:-30/N:-6/O:-12/S:-2|CI:2)
H2O + Ethoprophos <=> H+ + Ethanol + dipropylsulfanylphosphinate
  unnamed reaction, rxn59636; MetaCyc RXN-20734
H2O + an alpha-deoxyadenosine in DNA <=> H+ + 3-Hydroxy-Terminated-DNAs + a 5'-alpha-deoxyadenosine-5-phosphate-[DNA]
  unnamed reaction, rxn59637; MetaCyc RXN-21308
UDP-N-acetylglucosamine + beta-D-Gal-(1->3)-alpha-D-GlcNAc-diphospho-ditrans,octacis-undecaprenol <=> UDP + H+ + alpha-D-GlcNAc-(1->4)-beta-D-Gal-(1->3)-alpha-D-GlcNAc-PP-undecaprenol
  unnamed reaction, rxn59638; MetaCyc RXN-21910
O2 + 2 tyrindoxyl => 2 H2O + 2 tyrindoleninone
  unnamed reaction, rxn59639; MetaCyc RXN-22344
ATP + CoA + gamma-butyrobetaine <=> ADP + Phosphate + gamma-butyrobetainyl-CoA
  unnamed reaction, rxn59640; dG'0 1.9 +/- 0.4 kcal/mol (eQuilibrator); MetaCyc RXN-22884
O2 + 2 H+ + 2 Reduced-ferredoxins + luteothin <=> H2O + 2 Oxidized-ferredoxins + (7R)-7-hydroxyluteothin
  unnamed reaction, rxn59641; MetaCyc RXN-20211
H2O + beta-citryl-L-glutamine <=> L-Glutamine + Citrate
  unnamed reaction, rxn59642; MetaCyc RXN-20718
71-dihydroxychlorophyllide a2 <=> H2O + chlorophyllide b2
  unnamed reaction, rxn59643; MetaCyc RXN-21290
an NDP-D-ribose + alpha-L-Fuc-(1->2)-beta-D-Gal-(1->3)-alpha-D-GlcNAc-PP-undecaprenol <=> Nucleoside-Diphosphates + beta-D-Ribf-(1->4)-[alpha-L-Fuc-(1->2)]-beta-D-Gal-(1->3)-alpha-D-GlcNAc-PP-undecaprenol
  unnamed reaction, rxn59644; MetaCyc RXN-21894
2 H+ + 2 Arsenite => 3 H2O + arsenic trioxide
  unnamed reaction, rxn59645; dG'0 -99.9 +/- 1.8 kcal/mol (dGPredictor); MetaCyc RXN-22313
(L-valyl)adenylate <=> (D-valyl)adenylate
  unnamed reaction, rxn59646; dG'0 0.0 +/- 0.0 kcal/mol (eQuilibrator); MetaCyc RXN-22866
H2O + LTA4 <=> 6-trans-leukotriene B4
  unnamed reaction, rxn59647; dG'0 3.8 +/- 0.7 kcal/mol (eQuilibrator); MetaCyc RXN-23435
H2O + a uracil in DNA (I) <=> H+ + Uracil + 3-terminal-unsaturated-sugars + 5-Phospho-terminated-DNAs
  unnamed reaction, rxn59648; MetaCyc RXN-21261
O2 + 2 H+ + Ceramide II + 2 FERROCYTOCHROME-B5 <=> 2 H2O + 2 FERRICYTOCHROME-B5 + 4-Hydroxysphing-8E-enine-ceramides
  ceramide II desaturase, rxn59649; MetaCyc RXN-7798
UDP-glucose + alpha-D-Gal-(1->3)-alpha-D-GlcNAc-diphospho-ditrans,octacis-undecaprenol <=> UDP + H+ + alpha-D-Glc-(1->4)-alpha-D-Gal-(1->3)-alpha-D-GlcNAc-diphospho-ditrans,octacis-undecaprenol
  unnamed reaction, rxn59650; dG'0 -1.4 +/- 0.6 kcal/mol (eQuilibrator); MetaCyc RXN-21879
2 alpha-D-Fuc3NAc-(1->2)-alpha-L-Rha-(1->2)-alpha-L-Rha-(1->3)-beta-L-Rha-(1->4)-alpha-D-GlcNAc-PP-Und <=> H+ + Bactoprenyl diphosphate + Escherichia coli serotype O:2 O antigen
  unnamed reaction, rxn59651; MetaCyc RXN-22292; not balanced as written (MI:C:34/H:55/N:2/O:21/R:1)
O2 + Reduced flavin + cholestanol <=> H2O + H+ + Flavin + (22S)-22-hydroxycholestanol
  unnamed reaction, rxn59652; MetaCyc RXN-22834
H2O + Primary-Alkyl-Sulfate-Esters <=> Sulfate + H+ + Alcohols
  unnamed reaction, rxn59653; MetaCyc RXN-20157; not balanced as written (MI:C:-1/H:-2)
PGA2 => PGB2
  unnamed reaction, rxn59654; MetaCyc RXN-23415